Organism: Saccharomyces cerevisiae (strain YJM789) (Baker's yeast)

Member: Very-long-chain 3-oxoacyl-CoA reductase, gene SCY_0371, UniProt A6ZLA1, EC 1.1.1.330
  a very-long-chain (3R)-3-hydroxyacyl-CoA + NADP(+) = a very-long-chain 3-oxoacyl-CoA + NADPH + H(+) [RHEA:48680]
  Location: Endoplasmic reticulum membrane; Single-pass membrane protein
  Evidence for the pathway: by similarity

Pathway: fatty acid biosynthesis (lipid metabolism) in Saccharomyces cerevisiae (strain YJM789) (Baker's yeast).
